MNXR142965: Fe-enterobactin exchange

Reaction: Fe-enterobactin (MNXM730707) [side 1] = Fe-enterobactin (MNXM730707) [side 2]
Mass and charge balanced. Transport between compartments.

The same reaction in each source database:
- BiGG EX_feenter_e (Fe-enterobactin exchange): Fe-enterobactin [model boundary] = Fe-enterobactin [extracellular]
